6-formylindolo(3,2-b)carbazole
organism not stated, Comparative Toxicogenomics Database, MeSH C111855

6-formylindolo(3,2-b)carbazole binds to protein:
- AHR (PMID 17020875)

6-formylindolo(3,2-b)carbazole results in decreased expression of protein:
- AHR (PMID 20132803)

6-formylindolo(3,2-b)carbazole results in increased activity of protein:
- AHR (PMID 26686552)

Interactions in context:
- 6-formylindolo(3,2-b)carbazole binds to and affects the activity of AHR protein (PMID 32603427)
- CYP1A1 protein results in increased degradation of 6-formylindolo(3,2-b)carbazole (PMID 20132803)

Effects on cell and tissue processes:
- [Hydrogen Peroxide results in increased positive regulation of tryptophan metabolic process] which results in increased chemical synthesis of 6-formylindolo(3,2-b)carbazole (PMID 26686552)
- [[Hydrogen Peroxide results in increased positive regulation of tryptophan metabolic process] which results in increased chemical synthesis of indole-3-acetaldehyde] which results in increased chemical synthesis of 6-formylindolo(3,2-b)carbazole (PMID 26686552)
